Organism: Bifidobacterium adolescentis ATCC 15703
Source: RegPrecise 3
Regulator type: RNA regulatory element
Size: 2 genes in 1 operons
Method: comparative genomics reconstruction; positions are relative to the first gene's start codon

Regulated operons:
- ribU-ecfAAT. Element: AAGCAAGTTTCAGGG... at -222 (score 81). Genes: ribU (BAD_0962): Substrate-specific component RibU of riboflavin ECF transporter; ecfAAT (BAD_0961): Duplicated ATPase component of energizing module of riboflavin ECF transporter / Transmembrane component of energizing module of riboflavin ECF transporter / Transmembrane component of energizing module of riboflavin ECF transporter.

Regulon: FMN regulon
Biological process: Riboflavin biosynthesis
Effector: Flavin mononucleotide
Regulator family: RF00050
Regulog: FMN - Bifidobacteriaceae
